Possible Homo sapiens genes, matched automatically to the figure's text: RPL29, RPL10, RPS27A, RPS24, RPL22, RPL36, RPS17, IMP3, RNPS1, RPL19, SMG9, RPL3, RPL38, PPP2R1A, RPS8, RPS5, RPL6, MRPS2, EIF3G, RPS4X, RPS21, MRPL2, RPS2, RPL7A, RPL35, RPL11, RPL8, RPS13, RPL39, FBL, RPS7, RPS9, RPL13A, RPL12, RPS11, RPS23, RPS29, RPL24, EIF3K, EEF1G, RPS19, RPL23, RPL7, REL, RPL14, RPS12, RPL23A, RPL27, RPL26, EIF3D, NACA, EIF3E, RPS14, RPS25, RPL4, RPL34, RPL13, RPLP2, FAU, RPSA, RPL27A, RPL30, RPS15A, MRTO4, RPL18, RPL37, RPL32, TPT1, EIF3F, RPS16, RPS20, RPL28, EEF1D, RPS3, RPL36AL, RPL31, RPL10A, RPS3A, SNRPB, SYF2, LSM2, CTNNBL1, PRPF6, TXNL4A, LSM7, CD2BP2, SNRPA, SNRPE, RAD23A, POLR2J, SNRPD3, SF3A2, POLR2H, BUD31, RRP7A, HNRNPA1, SNRPC, POLR2E, XAB2, POLR2F, CPSF1, NOB1, GTF2F1, WDR46, U2AF1, PPIE, PABPN1, PRPF31, SART1, PPIH, DDX49, IMP4, LSM4, RPP21, IMPDH2, MRPL27, MRPL17, TBL3, MRPS18A

Caption: PPI networks and GO and KEGG pathway analyses for the top two positively co-expressed hub modules of SNHG7 in thyroid cancer. (A) Positively co-expressed PPI hub module 1 contained 97 nodes and 4,438 edges. (B) GO and KEGG pathway analyses for positively co-expressed hub module 1. (C) Positively co-expressed PPI hub module 2 contained 51 nodes and 697 edges. (D) GO and KEGG pathway analyses for positively co-expressed hub module 2. PPI, protein-protein interaction; SNHG7, small nucleolar RNA host gene 7; GO, Gene Ontology; KEGG, Kyoto Encyclopedia of Genes and Genomes.
Paper: Long non-coding RNA small nucleolar RNA host gene 7 is upregulated and promotes cell proliferation in thyroid cancer. Li Chen, et al. Oncol Lett. 2019 Nov;18(5):4726-4734. PMC6781492, F3
Pathway figure: PPI networks and GO and KEGG pathway analyses for the top two positively co-expressed hub modules of SNHG7 in thyroid cancer
